Pathway: glycine biosynthesis
Organism: Fervidobacterium nodosum (strain ATCC 35602 / DSM 5306 / Rt17-B1)

Class: Amino-acid biosynthesis

Sub-pathway: glycine from L-serine
Step 1 of 1: Serine hydroxymethyltransferase, gene glyA (Fnod_0085), UniProt A7HJ69, EC 2.1.2.1
  (6R)-5,10-methylene-5,6,7,8-tetrahydrofolate + glycine + H2O = (6S)-5,6,7,8-tetrahydrofolate + L-serine [RHEA:15481]
  Cofactors: pyridoxal 5'-phosphate
  Location: Cytoplasm
  Function: Catalyzes the reversible interconversion of serine and glycine with tetrahydrofolate (THF) serving as the one-carbon carrier. This reaction serves as the major source of one-carbon groups required for the biosynthesis of purines, thymidylate, methionine, and other important biomolecules. Also exhibits THF-independent aldolase activity toward beta-hydroxyamino acids, producing glycine and aldehydes, via a retro-aldol mechanism.
  Evidence for the pathway: by sequence model
